Data on one enzyme class from the literature (BRENDA) (part 2 of 2)
Source tissue in Mus musculus: epidermis [Kishore 1980, Wu 2019]; retina [Maeda 2007, Chen 2012]; brain (strong mRNA expression) [Zhang 2001]; embryo (the mouse embryo expresses RDH1 as early as 7.0 days post-coitus, and expression is especially intense within the neural tube, gut, and neural crest at embryo day 10.5) [Zhang 2001]; epididymis (mRNA expression) [Zhang 2001]; eye (mRNA expression) [Zhang 2001]; heart (strong mRNA expression) [Zhang 2001]; kidney (strong mRNA expression) [Zhang 2001]; liver (strong mRNA expression) [Zhang 2001]; lung (mRNA expression) [Zhang 2001]; RDH1 has widespread and intense mRNA expression in tissues of embryonic and adult mice [Zhang 2001]; ovary (mRNA expression) [Zhang 2001]; pancreas (strong mRNA expression) [Zhang 2001]; prostate (mRNA expression) [Zhang 2001]; skeletal muscle (strong mRNA expression) [Zhang 2001]; smooth muscle (mRNA expression) [Zhang 2001]; submandibular gland (strong mRNA expression) [Zhang 2001]; testis (strong mRNA expression) [Zhang 2001]; thymus (mRNA expression) [Zhang 2001]; thyroid gland (mRNA expression) [Zhang 2001]; uterus (mRNA expression) [Zhang 2001]; eye (RDH8 localizes to photoreceptor outer segments) [Chen 2012]; adipose tissue [Wu 2019]; colon [Wu 2019]; embryo (Rdhe2 is observed starting at E12.5, increasing in abundance through E14.5. Both Rdhe2 and Rdhe2s are expressed from middle to late gestation) [Wu 2019]; embryo (Rdhe2s is detected earlier in development at E10.5 and persisted through E14.5. Both Rdhe2 and Rdhe2s are expressed from middle to late gestation) [Wu 2019]; esophagus [Wu 2019]; intestine [Wu 2019]; analysis of the expression patterns of RDHE2, quantitative RT-PCR enzyme expression analysis. The two transcripts of Rdhe2 and Rdhe2s exhibit a largely overlapping expression pattern with the highest expression levels in skin, followed by tongue, intestine, and esophagus, trace amounts of transcripts are detected in adipose tissue, colon, and possibly testis. Rdhe2 transcripts are detected in sebaceous glands and epidermis of adult wild-type C57BL/J6 mice by in situ hybridization [Wu 2019]; analysis of the expression patterns of RDHE2S, quantitative RT-PCR enzyme expression analysis. The two transcripts of Rdhe2 and Rdhe2s exhibit a largely overlapping expression pattern with the highest expression levels in skin, followed by tongue, intestine, and esophagus, trace amounts of transcripts are detected in adipose tissue, colon, and possibly testis [Wu 2019]; sebaceous gland [Wu 2019]
Source tissue in Mus musculus: skin [Wu 2019]; testis [Wu 2019]; tongue [Wu 2019]
Post-translational modification in Mus musculus: no glycoprotein [Zhang 2004]
Variants in Mus musculus: mutants lacking amino-terminal 18 or 30 amino acids do not localize to endoplasmic reticulum but to mitochondria instead. Deletion mutant lacking 28 C-terminal amino acids localizes both to microsomal and mitochondrial fractions. Deletion of both 18 N-terminal and 28 C-terminal amino acids leeds to overwhelming detection in mitochondria. Fusion of N-terminal 22 amino acids of enzyme with green fluorescent protein localizes in endoplasmic reticulum. Fusion of N-terminal 18 amino acids of enzyme with green fluorescent protein shows diffuse localization. Fusion of green fluorescent protein with C-terminal 29 amino acids of enzyme shows diffuse cytoplasmic and nuclear localization. [Zhang 2004]; L3R/L5R/R16Q/R19Q/R21Q (RDH1 mutant, deleting the positive charges from the C-terminal end of the leader, and inserting two arginine residues near the N-terminus of the signaling sequence causes 95% inversion from cytoplasmic to luminal, the mutant faces the lumen) [Napoli 2012]; generation of single knockout Rdhe2-/- and Rdhe2-/-,Rdhe2s-/- double-knockout mice (DKO) lacking both RDHE2 and RDHE2S using CRISPR-mediated gene editing. Phenotypes of femal DKO mice compared to male wild-type mice, overview. Elevated expression of hair-follicle growth and differentiation marker genes in DKO skin relative to littermate wild-type skin. The lack of expression of RDHE2 and RDHE2S results in enlargement of meibomian glands of DKO animals [Wu 2019]; generation of single knockout Rdhe2s-/- and Rdhe2-/-,Rdhe2s-/- double-knockout mice (DKO) lacking both RDHE2 and RDHE2S using CRISPR-mediated gene editing. Phenotypes of femal DKO mice compared to male wild-type mice, overview. Elevated expression of hair-follicle growth and differentiation marker genes in DKO skin relative to littermate wild-type skin. The lack of expression of RDHE2 and RDHE2S results in enlargement of meibomian glands of DKO animals [Wu 2019]
pH optimum in Mus musculus: 6 (reduction of retinal) [Kishore 1980]; 8 [Zhang 2001]; 7.4 (assay at) [Chen 2012]
pH range in Mus musculus: 7.5-8 (pH 7.5: 54% of maximal activity, pH 8: maximal activity) [Zhang 2001]
Temperature optimum in Mus musculus: 37 °C (assay at) [Chen 2012]
Cloning in Mus musculus: expression in CHO-K1 cells [Zhang 2001]; expression of His6-tagged RDH10 in Spodoptera frugiperda Sf9 insect cell membranes [Napoli 2012]; recombinant expression of C-terminally His6-tagged enzyme in Spodoptera frugiperda Sf9 cell microsomes, mitochondria from RDHE2S-expressing Sf9 cells exhibit a much lower activity than RDHE2S microsomes under the same assay conditions. Transient recombinant expression of C-terminally FLAG-tagged enzyme in HEK-293 cells. Quantitative RT-PCR enzyme expression analysis [Wu 2019]; recombinant expression of C-terminally His6-tagged enzyme in Spodoptera frugiperda Sf9 cell microsomes, no activity toward all-trans-retinol is detected using the microsomal and mitochondrial preparations of recombinant murine RDHE2 protein expressed in Spodoptera frugiperda Sf9 cells. Funtional transient recombinant expression of C-terminally FLAG-tagged enzyme in HEK-293 cells, the activity of RDHE2 resulted in a 3fold increase in RA biosynthesis relative to mock-transfected cells. Quantitative RT-PCR enzyme expression analysis [Wu 2019]
Purification in Mus musculus: RDH1 activity during purification is maintained only with phosphotidylcholine [Napoli 2012]
Natural substrates and products in Kangiella koreensis: all-trans-retinal + NADH + H+ <=> all-trans-retinol + NAD+ [Hong 2015]; all-trans-retinol + NAD+ <=> all-trans-retinal + NADH + H+ [Hong 2015]
Substrates and products in Kangiella koreensis: all-trans retinal + NADH + H+ -> all-trans retinol + NAD+ (26.8% of the activity with butan-1-ol) [Hong 2015]; all-trans-retinal + NADH + H+ <=> all-trans-retinol + NAD+ (26% activity compared to butyl alcohol) [Hong 2015]; all-trans-retinol + NAD+ -> all-trans-retinal + NADH + H+ (30.2% activity compared to butyl alcohol) [Hong 2015]; butyl alcohol + NAD+ -> butanal + NADH + H+ (100% activity) [Hong 2015]; enzyme is an alcohol dehydrogenase, EC 1.1.1.1, with activity for all-trans-retinol using NAD+ as a cofactor [Hong 2015]
Cofactors in Kangiella koreensis: NAD+ [Hong 2015]; NADH [Hong 2015]; NADP+ [Hong 2015]
Metals and ions in Kangiella koreensis: the enzyme activity is not affected by monovalent or divalent cations [Hong 2015]; Zn2+ (contains Zn2+) [Hong 2015]
Inhibitors (-) in Kangiella koreensis: the enzyme is not influenced by EDTA [Hong 2015]
KM in Kangiella koreensis: 0.0018 mM for all-trans-retinal (at pH 6.5 and 60°C) [Hong 2015]
kcat in Kangiella koreensis: 0.028 s-1 for all-trans-retinal (at pH 6.5 and 60°C) [Hong 2015]
kcat/KM in Kangiella koreensis: 15.7 mM-1 s-1 for all-trans-retinal (at pH 6.5 and 60°C) [Hong 2015]
Specific activity in Kangiella koreensis: 0.0213 µmol/min/mg (pH 6.5, 60°C) [Hong 2015]; 0.0213 µmol/min/mg (with all-trans-retinal as substrate, at pH 6.5 and 60°C) [Hong 2015]; 0.024 µmol/min/mg (with all-trans-retinol as substrate, at pH 6.5 and 60°C) [Hong 2015]
Subunits in Kangiella koreensis: x * 40000, SDS-PAGE, x * 39900, calculated [Hong 2015]; homodimer (2 * 40000, SDS-PAGE) [Hong 2015]; homodimer (2 * 39900, cslculated from amino acid sequence) [Hong 2015]
Molecular weight in Kangiella koreensis: 39900 Da [Hong 2015]; 40000 Da [Hong 2015]; 40000 Da (2 * 40000, SDS-PAGE) [Hong 2015]; 80000 Da (gel filtration) [Hong 2015]
pH optimum in Kangiella koreensis: 6.5 [Hong 2015]
Temperature optimum in Kangiella koreensis: 60 °C [Hong 2015]
Cloning in Kangiella koreensis: expressed in Escherichia coli ER2566 cells [Hong 2015]; expression in Escherichia coli [Hong 2015]
Purification in Kangiella koreensis: immobilized metal ion affinity chromatography [Hong 2015]
Application in Kangiella koreensis: synthesis (under optimized conditions, the enzyme produces 600 mg all-trans-retinol per l after 3 h, with a conversion yield of 27.3% (w/w) and a productivity of 200 mg per l and h) [Hong 2015]
Natural substrates and products in Rattus norvegicus: chronic ethanol consumption results in an increased activity of the microsomal retinol dehydrogenase which may contribute to hepatic retinol depletion, especially in the view of the insensitivity of the enzyme to ethanol inhibition [Leo 1987]; all-trans-retinol-[cellular-retinol-binding-protein] + NAD+ => all-trans-retinal-[cellular-retinol-binding-protein] + NADH + H+ [Napoli 2012]
Substrates and products in Rattus norvegicus: retinol + NAD+ -> retinal + NADH [Koen 1966]; retinal + NADH <=> retinol + NAD+ [Leo 1990, Leo 1987]; retinal + NADPH + H+ -> retinol + NADP+ (activity is lower than with NADH) [Leo 1990]; retinol + NAD+ <=> retinal + NADH [Leo 1990]; retinal + NADPH + H+ -> retinol + NADP+ [Leo 1987]; all-trans-retinol-[cellular-retinol-binding-protein] + NAD+ => all-trans-retinal-[cellular-retinol-binding-protein] + NADH + H+ (RDH interact with/or recognize holo-CRBP1) [Napoli 2012]
Cofactors in Rattus norvegicus: NAD+ (cofactor) [Koen 1966, Leo 1990, Leo 1987]; NADH (cofactor) [Leo 1990, Leo 1987]; NADPH (cofactor) [Leo 1987]; NAD+ [Pares 2008, Napoli 2012]; NADH [Pares 2008]
Activators (+) in Rattus norvegicus: BigCHAP (10-20% stimulation) [Leo 1990]
Inhibitors (-) in Rattus norvegicus: Chloral hydrate [Leo 1990, Leo 1987]; Lubrol Px [Leo 1990]; sodium deoxycholate [Leo 1990]; Triton X-100 [Leo 1990]; chronic ethanol consumption results in an increased activity of the microsomal retinol dehydrogenase which may contribute to hepatic retinol depletion, especially in the view of the insensitivity of the enzyme to ethanol inhibition [Leo 1987]
KM in Rattus norvegicus: 0.12 mM for retinol [Leo 1990]
Function in Rattus norvegicus: metabolism (the enzyme catalyzes the first step in all-trans-retinal biosynthesis, modeling of all-trans-retinal homeostasis, overview) [Napoli 2012]
Localisation in Rattus norvegicus: cytosol [Napoli 2012]; microsome (80-94% of all enzyme activity) [Napoli 2012]
Source tissue in Rattus norvegicus: liver [Koen 1966, Leo 1990, Leo 1987]; retina [Koen 1966]
pH optimum in Rattus norvegicus: maximal activity at physiological pH [Leo 1990]
Stability in Rattus norvegicus: repeated freezing and thawing strikingly affects activity [Leo 1990]
Cloning in Rattus norvegicus: cloning of Rdh7 [Napoli 2012]
Substrates and products in Branchiostoma floridae: all-trans retinal + NADH + H+ <=> all-trans-retinol + NAD+ (oxidative activity is below the detection limit) [Dalfo 2007]; negligible activity with 9-cis-retinol [Dalfo 2007]
Cofactors in Branchiostoma floridae: no significant activity with NADPH [Dalfo 2007]; NAD+ [Dalfo 2007]; NADH [Dalfo 2007]
KM in Branchiostoma floridae: 0.0087 mM for all-trans-retinal (isoform 1, pH 6.0, 37°C) [Dalfo 2007]; 0.0089 mM for all-trans-retinal (isoform 2, pH 6.0, 37°C) [Dalfo 2007]; 0.098 mM for NADH (isoform 2, pH 6.0, 37°C) [Dalfo 2007]; 0.224 mM for NADH (isoform 1, pH 6.0, 37°C) [Dalfo 2007]
Specific activity in Branchiostoma floridae: 0.00025 µmol/min/mg (per mg of microsome, isoform 1) [Dalfo 2007]; 0.0014 µmol/min/mg (per mg of microsome, isoform 2) [Dalfo 2007]
Localisation in Branchiostoma floridae: endoplasmic reticulum (both isoforms 1 and 2, associated with endoplasmic reticulum with no nuclear or plasma membrane localization) [Dalfo 2007]
Cloning in Branchiostoma floridae: both isoforms 1 and 2, expression in COS-7 cell with N-terminal His-tag [Dalfo 2007]
Natural substrates and products in Peromyscus maniculatus: chronic ethanol consumption results in an increased activity of the microsomal retinol dehydrogenase which may contribute to hepatic retinol depletion, especially in the view of the insensitivity of the enzyme to ethanol inhibition [Leo 1987]
Substrates and products in Peromyscus maniculatus: retinal + NADH <=> retinol + NAD+ [Leo 1987]; retinol + NADP+ -> retinal + NADPH [Leo 1987]
Cofactors in Peromyscus maniculatus: NAD+ (cofactor) [Leo 1987]; NADH (cofactor) [Leo 1987]; NADP+ (cofactor) [Leo 1987]; NADPH (cofactor) [Leo 1987]
Inhibitors (-) in Peromyscus maniculatus: chronic ethanol consumption results in an increased activity of the microsomal retinol dehydrogenase which may contribute to hepatic retinol depletion, especially in the view of the insensitivity of the enzyme to ethanol inhibition [Leo 1987]; SKF525A (moderately) [Leo 1987]
Source tissue in Peromyscus maniculatus: liver [Leo 1987]
Natural substrates and products in Drosophila melanogaster: all-trans-retinol + NAD+ -> all-trans-retinal + NADH + H+ [Hofmann 2016]
Cofactors in Drosophila melanogaster: NAD+ [Hofmann 2016]
Subunits in Drosophila melanogaster: homodimer (x-ray crystallography) [Hofmann 2016]
Molecular weight in Drosophila melanogaster: 30300 Da (gel filtration) [Hofmann 2016]
Crystal structure in Drosophila melanogaster: sitting drop vapor diffusion method, using 0.1 M BisTris (pH 6.5), 25% (w/v) PEG 3350 [Hofmann 2016]
Cloning in Drosophila melanogaster: expressed in Escherichia coli BL21(DE3) cells [Hofmann 2016]
Purification in Drosophila melanogaster: Sephacryl S300 gel filtration [Hofmann 2016]
Natural substrates and products in Xenopus laevis: RDH10 is required for proper retinoic acid signalling in the early embryo, RDH10 cooperates with retinal dehydrogenase 2 during axis development and central nervous system patterning [Strate 2009]
Substrates and products in Xenopus laevis: retinal + NADH + H+ <=> retinol + NAD+ [Strate 2009]
Cofactors in Xenopus laevis: NADH [Strate 2009]
Inhibitors (-) in Xenopus laevis: treatment with 0.005 mM retinoic acid induces a severe reduction of RDH10 expression, a combination of retinal dehydrogenase 2 mRNA and treatment with 0.005 mM retinal causes a robust downregulation of RDH10 transcription [Strate 2009]
Source tissue in Xenopus laevis: embryo (dorsal blastopore lip) [Strate 2009]
Cloning in Xenopus laevis: expressed in HEK-293T cells [Strate 2009]
Natural substrates and products in Mus musculus C57BL/6J: all-trans-retinal + NADH + H+ <=> all-trans-retinol + NAD+ [Wu 2019]; all-trans-retinol + NAD+ <=> all-trans-retinal + NADH + H+ [Wu 2019]
Substrates and products in Mus musculus C57BL/6J: 11-cis-retinol + NAD+ <=> 11-cis-retinal + NADH + H+ [Wu 2019]; all-trans-retinal + NAD+ <=> all-trans-retinol + NADH + H+ (catalytic efficiency in the reductive direction is lower than in the oxidative direction) [Wu 2019]; all-trans-retinal + NADH + H+ <=> all-trans-retinol + NAD+ (catalytic efficiency in the reductive direction is lower than in the oxidative direction) [Wu 2019]; in addition to all-trans-retinol, RDHE2S recognizes 11-cis-retinol as substrate [Wu 2019]; no activity toward all-trans-retinol is detected using the microsomal and mitochondrial preparations of recombinant murine RDHE2 protein expressed in Spodoptera frugiperda Sf9 cells. But although inactive toward retinol in isolated microsomes, RDHE2 is able to function as a retinol dehydrogenase in intact cells [Wu 2019]
Substrates and products in Ciona intestinalis: all-trans-retinol + NAD+ => all-trans-retinal + NADH (in intact cells, the enzyme functions as retinol dehydrogenase, and contributes to the oxidation of retinol, but not to the reduction of retinaldehyde) [Belyaeva 2015]
Cloning in Ciona intestinalis: expression in HEK293 cells as FLAG-tagged fusions [Belyaeva 2015]
Natural substrates and products in Kangiella koreensis SW-125: all-trans-retinal + NADH + H+ <=> all-trans-retinol + NAD+ [Hong 2015]; all-trans-retinol + NAD+ <=> all-trans-retinal + NADH + H+ [Hong 2015]
Substrates and products in Kangiella koreensis SW-125: all-trans-retinal + NADH + H+ <=> all-trans-retinol + NAD+ (26% activity compared to butyl alcohol) [Hong 2015]; all-trans-retinol + NAD+ -> all-trans-retinal + NADH + H+ (30.2% activity compared to butyl alcohol) [Hong 2015]; butyl alcohol + NAD+ -> butanal + NADH + H+ (100% activity) [Hong 2015]
Substrates and products in Lytechinus variegatus: all-trans-retinol + NAD+ => all-trans-retinal + NADH (in intact cells, the enzyme functions as retinol dehydrogenase, and contributes to the oxidation of retinol, but not to the reduction of retinaldehyde) [Belyaeva 2015]
Cloning in Lytechinus variegatus: expression in HEK293 cells as FLAG-tagged fusions [Belyaeva 2015]
Natural substrates and products in Gallus gallus: retinal + NAD(P)H => retinol + NAD(P)+ [Tajima 2001]
Cofactors in Gallus gallus: NAD(P)H [Tajima 2001]
Localisation in Gallus gallus: microsome [Tajima 2001]
Cofactors in Bos taurus: NAD+ [Liden 2006]; NADH [Liden 2006]
Natural substrates and products in Mus musculus C57BL/6 x 129/Sv: all-trans-retinol-[cellular-retinol-binding-protein] + NAD+ -> all-trans-retinal-[cellular-retinol-binding-protein] + NADH + H+ [Chen 2012]
Substrates and products in Mus musculus C57BL/6 x 129/Sv: no activity with decanal [Chen 2012]

Enzyme: EC 1.1.1.105: all-trans-retinol dehydrogenase (NAD+).
Names used in Mus musculus: Rdh1 [Zhang 2004, Napoli 2012, Obrochta 2015]; mRDH1 (multifunctional enzyme. In addition to retinol dehydrogenase activity, RDH1 has strong 3alpha-hydroxy and weak 17beta-hydroxy steroid dehydrogenase activities) [Zhang 2001]; DHRS9 [Napoli 2012]; RDH10 [Napoli 2012]; RDH8 [Chen 2012]; retinoid dehydrogenase/reductase [Chen 2012]; RDHE2 [Wu 2019]; RDHE2S [Wu 2019]; retinol dehydrogenase epidermal 2 [Wu 2019]; SDR16C5 [Wu 2019]; SDR16C6 [Wu 2019]
Protein in Kangiella koreensis: Kkor_2048 (C7R702) [Hong 2015]
Names used in Kangiella koreensis: ADH [Hong 2015]; alcohol dehydrogenase [Hong 2015]
Protein in Rattus norvegicus: studied in [Koen 1966, Leo 1990, Leo 1987, Pares 2008, Napoli 2012]
Names used in Rattus norvegicus: DHRS9 [Napoli 2012]; RDH10 [Napoli 2012]; RDH2 [Napoli 2012]; RDH7 [Napoli 2012]
Protein in Branchiostoma floridae: isoforms 1 and 2 [Dalfo 2007]
Protein in Peromyscus maniculatus: studied in [Leo 1987]
Protein in Drosophila melanogaster: Pdh (Q7KNR7) [Hofmann 2016]
Names used in Drosophila melanogaster: PDHC [Hofmann 2016]; photoreceptor retinol dehydrogenase isoform C [Hofmann 2016]
Protein in Xenopus laevis: rdh10.S (C3TWL9) [Strate 2009]
Names used in Xenopus laevis: RDH10 [Strate 2009]; retinol dehydrogenase 10 [Strate 2009]
Protein in Mus musculus C57BL/6J: Sdr16c6 (Q05A13), Sdr16c5 (Q7TQA3) [Wu 2019]
Protein in Ciona intestinalis: LOC100185899 (F6WB20) [Belyaeva 2015]
Names used in Ciona intestinalis: LOC100185899 (locus name) [Belyaeva 2015]; RDH10 [Belyaeva 2015]; RDHE2 [Belyaeva 2015]; XP_2120364 [Belyaeva 2015]
Protein in Kangiella koreensis SW-125: studied in [Hong 2015]
Protein in Lytechinus variegatus: A0A0A7HFB2, A0A0A7HFH3, A0A0A7HGC7 [Belyaeva 2015]
Names used in Lytechinus variegatus: RDH10a [Belyaeva 2015]; RDH10b [Belyaeva 2015]; RDH10c [Belyaeva 2015]
Protein in Gallus gallus: studied in [Tajima 2001]
Protein in Bos taurus: studied in [Liden 2006]
Protein in Mus musculus C57BL/6 x 129/Sv: studied in [Chen 2012]

References:
[Koen 1966] Koen, A.L.; Shaw, C.R. Retinol and alcohol dehydrogenases in retina and liver (1966), Biochim. Biophys. Acta, 128, 48-54.
[Leo 1990] Leo, M.A.; Lieber, C.S. NAD+-dependent retinol dehydrogenase in liver microsomes (1990), Methods Enzymol., 189, 520-524.
[Leo 1987] Leo, M.A.; Kim., C.I.; Lieber, C.S. NAD+-dependent retinol dehydrogenase in liver microsomes (1987), Arch. Biochem. Biophys., 259, 241-249.
[Kishore 1980] Kishore, G.S.; Boutwell, R.K. Enzymatic oxidation and reduction of retinal by mouse epidermis (1980), Biochem. Biophys. Res. Commun., 94, 1381-1386.
[Tajima 2001] Tajima, S.; Goda, T.; Takase, S. Co-ordinated induction of beta-caroten cleavage enzyme and retinal reductase in the duodenum of the developing chicks (2001), Comp. Biochem. Physiol. B, 128, 425-434.
[Zhang 2004] Zhang, M.; Hu, P.; Napoli, J.L. Elements in the N-terminal signaling sequence that determine cytosolic topology of short-chain dehydrogenases/reductases. Studies with retinol dehydrogenase type 1 and cis-retinol/androgen dehydrogenase type 1 (2004), J. Biol. Chem., 279, 51482-51489.
[Liden 2006] Liden, M.; Eriksson, U. Understanding retinol metabolism: Structure and function of retinol dehydrogenases (2006), J. Biol. Chem., 281, 13001-13004.
[Dalfo 2007] Dalfo, D.; Marques, N.; Albalat, R. Analysis of the NADH-dependent retinaldehyde reductase activity of amphioxus retinol dehydrogenase enzymes enhances our understanding of the evolution of the retinol dehydrogenase family (2007), FEBS J., 274, 3739-3752.
[Maeda 2007] Maeda, A.; Maeda, T.; Sun, W.; Zhang, H.; Baehr, W.; Palczewski, K. Redundant and unique roles of retinol dehydrogenases in the mouse retina (2007), Proc. Natl. Acad. Sci. USA, 104, 19565-19570.
[Pares 2008] Pares, X.; Farres, J.; Kedishvili, N.; Duester, G. Medium- and short-chain dehydrogenase/reductase gene and protein families: Medium-chain and short-chain dehydrogenases/reductases in retinoid metabolism (2008), Cell. Mol. Life Sci., 65, 3936-3949.
[Zhang 2001] Zhang, M. Chen, W.; Smith, S.M.; Napoli, J.L.: Molecular characterization of a mouse short chain dehydrogenase/reductase active with all-trans-retinol in intact cells, mRDH1 (2001), J. Biol. Chem., 276, 44083-44090.
[Strate 2009] Strate, I.; Min, T.H.; Iliev, D.; Pera, E.M. Retinol dehydrogenase 10 is a feedback regulator of retinoic acid signalling during axis formation and patterning of the central nervous system (2009), Development, 136, 461-472.
[Napoli 2012] Napoli, J.L. Physiological insights into all-trans-retinoic acid biosynthesis (2012), Biochim. Biophys. Acta, 1821, 152-167.
[Chen 2012] Chen, C.; Thompson, D.A.; Koutalos, Y. Reduction of all-trans-retinal in vertebrate rod photoreceptors requires the combined action of RDH8 and RDH12 (2012), J. Biol. Chem., 287, 24662-24670.
[Hong 2015] Hong, S.H.; Ngo, H.P.; Kang, L.W.; Oh, D.K. Characterization of alcohol dehydrogenase from Kangiella koreensis and its application to production of all-trans-retinol (2015), Biotechnol. Lett., 37, 849-856.
[Belyaeva 2015] Belyaeva, O.V.; Chang, C.; Berlett, M.C.; Kedishvili, N.Y. Evolutionary origins of retinoid active short-chain dehydrogenases/reductases of SDR16C family (2015), Chem. Biol. Interact., 234, 135-143.
[Obrochta 2015] Obrochta, K.M.; Krois, C.R.; Campos, B.; Napoli, J.L. Insulin regulates retinol dehydrogenase expression and all-trans-retinoic acid biosynthesis through FoxO1 (2015), J. Biol. Chem., 290, 7259-7268.
[Hofmann 2016] Hofmann, L.; Tsybovsky, Y.; Alexander, N.S.; Babino, D.; Leung, N.Y.; Montell, C.; Banerjee, S.; von Lintig, J.; Palczewski, K. Structural insights into the Drosophila melanogaster retinol dehydrogenase, a member of the short-chain dehydrogenase/reductase family (2016), Biochemistry, 55, 6545-6557.
[Wu 2019] Wu, L.; Belyaeva, O.V.; Adams, M.K.; Klyuyeva, A.V.; Lee, S.A.; Goggans, K.R.; Kesterson, R.A.; Popov, K.M.; Kedishvili, N.Y. Mice lacking the epidermal retinol dehydrogenases SDR16C5 and SDR16C6 display accelerated hair growth and enlarged meibomian glands (2019), J. Biol. Chem., 294, 17060-17074 .